EC 2.4.1.90: N-acetyllactosamine synthase (BRENDA) (part 3 of 4)
Reaction: UDP-alpha-D-galactose + N-acetyl-D-glucosamine = UDP + N-acetyllactosamine

Ramakrishnan, B.; Boeggeman, E.; Ramasamy, V.; Qasba, P.K. Structure and catalytic cycle of beta-1,4-galactosyltransferase (2004), Curr. Opin. Struct. Biol., 14, 593-600.
Organisms: Bos taurus, Homo sapiens
Reaction and mechanism: UDP-alpha-D-galactose + N-acetyl-D-glucosamine = UDP + N-acetyllactosamine (sequential ordered catalytic mechanism, enzyme undergoes critical conformational changes upon substrate binding from an open, conf-I, to a closed conformation, conf-II, involving 2 flexible loops, a small and a long one, catalytic site structure, Tyr286 determines the specificity for UDP-Gal) [Homo sapiens]; UDP-alpha-D-galactose + N-acetyl-D-glucosamine = UDP + N-acetyllactosamine (sequential ordered catalytic mechanism, enzyme undergoes critical conformational changes upon substrate binding from an open, conf-I, to a closed conformation, conf-II, involving 2 flexible loops, a small and a long one, with Trp314 of the small loop being critical for the change interacting with both substrates, catalytic site structure, Tyr289 determines the specificity for UDP-Gal, the conformational changes create the oligosaccharide-acceptor substrate binding site) [Bos taurus]
Natural substrates and products: UDP-galactose + N-acetyl-D-glucosamine -> UDP + N-acetyllactosamine [Homo sapiens, Bos taurus]
Substrates and products: enzyme interacts with alpha-lactalbumin to form the lactose synthase enzyme complex, structural basis for catalytic mechanism, overview [Bos taurus]; UDP-glucose and UDP-N-acetylgalactosamine are poor substrates, the latter due to Tyr286 which is a sterical hindrance and traps hydrolyzed GalNAc in the oxocarbenium-ion-like state, enzyme interacts with alpha-lactalbumin to form the lactose synthase enzyme complex [Homo sapiens]; UDP-galactose + N-acetyl-D-glucosamine -> UDP + N-acetyllactosamine (enzyme is highly specific for UDP-galactose as donor substrate) [Homo sapiens]; UDP-galactose + N-acetyl-D-glucosamine -> UDP + N-acetyllactosamine (enzyme is highly specific for UDP-galactose as donor substrate, 100fold less active with UDP-glucose) [Bos taurus]
Metals and ions: Mn2+ (required, binding site structure involving Met344 and Asp254, mechanism overview, binding results in conformational changes in the catalytic domain) [Bos taurus]; Mn2+ (required, binding site structure, binding results in conformational changes in the catalytic domain) [Homo sapiens]
Localisation: Golgi apparatus [Homo sapiens, Bos taurus]; membrane (type II membrane-bound protein) [Homo sapiens, Bos taurus]; enzyme possesses a membrane-spanning domain, a cytoplasmic domain, a stem region, and the catalytic domain that faces the lumen [Homo sapiens, Bos taurus]
Source tissue: mammary gland [Homo sapiens]; mammary gland (lactating) [Bos taurus]
Variants: M344H (mutant prefers Mg2+ instead of Mn2+ which is preferred by the wild-type enzyme, with Mn2+ the mutant is arrested in the closed inactive conformation) [Bos taurus]; Y289I (mutant shows high activity with UDP-GalNAc in contrary to the wild-type enzyme) [Bos taurus]; Y289L (mutant shows high activity with UDP-GalNAc in contrary to the wild-type enzyme) [Bos taurus]
Crystal structure: enzyme in complex with Mn2+, UDP-GalNAc, glucose, and alpha-lactalbumin, X-ray diffraction structure determination and analysis at 2.0 A resolution [Homo sapiens]
Names used: beta-1,4-galactosyltransferase-1 [Homo sapiens, Bos taurus]; beta4Gal-T1 [Homo sapiens, Bos taurus]

Ramasamy, V.; Ramakrishnan, B.; Boeggeman, E.; Qasba, P.K. The role of tryptophan 314 in the conformational changes of beta1,4-galactosyltransferase-I (2003), J. Mol. Biol., 331, 1065-1076.
Organisms: Bos taurus, Mus musculus
Reaction and mechanism: UDP-alpha-D-galactose + N-acetyl-D-glucosamine = UDP + N-acetyllactosamine (catalytic mechanism, enzyme undergoes critical conformational changes upon substrate binding from an open, conf-I, to a closed conformation, conf-II, involving 2 flexible loops, a small and a long one, with Trp314 of the small loop being critical for the change interacting with both substrates, catalytic site structure) [Bos taurus]; UDP-alpha-D-galactose + N-acetyl-D-glucosamine = UDP + N-acetyllactosamine (catalytic mechanism, enzyme undergoes critical conformational changes upon substrate binding from an open, conf-I, to a closed conformation, conf-II, involving 2 flexible loops, a small and a long one, with Trp314 of the small loop being critical for the change interacting with both substrates, catalytic site structure, substrate binding structure) [Mus musculus]
Natural substrates and products: UDP-galactose + N-acetyl-D-glucosamine -> UDP + N-acetyllactosamine [Mus musculus, Bos taurus]
Substrates and products: UDP-galactose + N-acetyl-D-glucosamine -> UDP + N-acetyllactosamine (substrate binding structure) [Mus musculus]
Metals and ions: Mn2+ (required by full length wild-type enzyme) [Bos taurus]; Mn2+ (required by full length wild-type enzyme, coordination structure) [Mus musculus]
Activators (+): alpha-lactalbumin (enzyme binds to the effector) [Mus musculus]
Localisation: Golgi apparatus [Mus musculus, Bos taurus]; membrane [Mus musculus, Bos taurus]; enzyme possesses a membrane-spanning domain, a cytoplasmic domain, a stem region, and the catalytic domain that faces the lumen [Mus musculus, Bos taurus]
Variants: W314A (site-directed mutagenesis, mutant shows highly reduced activity, i.e. 0.6% of wild-type galactosyltransferase activity, substrate binding, and reduced binding to the effector alpha-lactalbumin as well as reduced susceptibility to cleavage by proteases Glu-C and Lys-C compared to the wild-type enzyme, overview) [Mus musculus]
Subunits: enzyme possesses a membrane-spanning domain, a cytoplasmic domain, a stem region, and the catalytic domain that faces the lumen [Mus musculus, Bos taurus]
Crystal structure: catalytic enzyme domain without complexed substrate, conf-I' conformation, X-ray diffraction structure determination and analysis at 1.9 A resolution [Bos taurus]; W314A enzyme mutant complexed with alpha-lactalbumin in presence of N-acetylglucoamine, UDP, and Mn2+, conf-II conformation, X-ray diffraction structure determination and analysis at 2.3 A resolution [Mus musculus]
Cloning: expression of wild-type enzyme and mutant W314A in Escherichia coli in inclusion bodies [Mus musculus]
Purification: recombinant wild-type enzyme and mutant W314A from Escherichia coli after solubilization from inclusion bodies by alpha-lactalbumin affinity chromatography [Mus musculus]
Renaturation: refolding of the wild-type enzyme and mutant W314A from inclusion bodies after recombinant expression in Escherichia coli [Mus musculus]
Names used: beta1,4-galactosyltransferase-I [Mus musculus, Bos taurus]; beta4Gal-T1 [Mus musculus, Bos taurus]

Zhang, S.; Cai, M.; Zhang, S.W.; Hu, Y.; Gu, J.X. Involvement of beta 1,4 galactosyltransferase I and Gal beta1-4GlcNAc groups in human hepatocarcinoma cell apoptosis (2003), Mol. Cell. Biochem., 243, 81-86.
Organisms: Homo sapiens
Natural substrates and products: UDP-galactose + N-acetyl-D-glucosamine -> UDP + N-acetyllactosamine (synthesis of Galbeta1,4GlcNAc groups in N-linked sugar chains of glycoproteins involved in many physiological functions, e.g. sperm-egg interactions, cell migration, and embryonic development, enzyme expression is highly increased during cycloheximide-induced cell apoptosis in liver carcinoma)
Substrates and products: UDP-galactose + N-acetyl-D-glucosamine -> UDP + N-acetyllactosamine
Variants: the enzyme transfected 7721 hepatocarcinoma cell line is more susceptible to cycloheximide-induced apoptosis than the wild-type cells, cells show increased enzyme activity and expression of Galbeta1,4GlcNAc groups on the cell surface
Cloning: transient functional overexpression in 7721 hepatocarcinoma cells
Names used: beta 1,4 galactosyltransferase I; beta 1,4GTI

Geshi, N.; Jorgensen, B.; Ulvskov, P. Subcellular localization and topology of beta(1-4)galactosyltransferase that elongates beta(1-4)galactan side chains in rhamnogalacturonan I in potato (2004), Planta, 218, 862-868.
Organisms: Solanum tuberosum
Protein: var. AZY
Natural substrates and products: UDP-galactose + (beta-1,4-galactan)n -> UDP + (beta-1,4-galactan)n+1 (enzyme elongates beta-1,4-galactan side chains of rhamnogalacturonan I components of the cell wall pectin)
Substrates and products: UDP-galactose + (beta-1,4-galactan)n -> UDP + (beta-1,4-galactan)n+1 (acceptor substrate is modified rhamnogalacturonan I)
Metals and ions: Mn2+
Localisation: Golgi apparatus; Golgi vesicle; membrane (integral, the catalytic site of the enzyme faces the lumen); subcellular localization
Source tissue: stem
pH optimum: 6 (assay at)
Temperature optimum: 30 °C (assay at)
Purification: partially, preparation of the Golgi fraction
Names used: beta(1-4)galactosyltransferase; beta[1-4]GalT

Ishii, T.; Ohnishi-Kameyama, M.; Ono, H. Identification of elongating beta-1,4-galactosyltransferase activity in mung bean (Vigna radiata) hypocotyls using 2-aminobenzaminated 1,4-linked beta-D-galactooligosaccharides as acceptor substrates (2004), Planta, 219, 310-318.
Organisms: Vigna radiata
Protein: at least 2 isoforms
Natural substrates and products: UDP-galactose + N-acetyl-D-glucosamine -> UDP + N-acetyllactosamine
Substrates and products: no activity with penta- and heptasaccharides generated from rhamnogalacturonan I, product determination by mass spectrometry, NMR, and enzymatic digestion analysis; UDP-galactose + 2-aminobenzaminated 1,4-linked beta-D-galactoheptaose -> UDP + 2-aminobenzaminated 1,4-linked beta-D-galactooctaose (fluorogenic synthetic acceptor substrate, elongation at the reducing end); UDP-galactose + 2-aminobenzaminated 1,4-linked beta-D-galactohexaose -> UDP + 2-aminobenzaminated 1,4-linked beta-D-galactoheptaose (fluorogenic synthetic acceptor substrate, elongation at the reducing end); UDP-galactose + 2-aminobenzaminated 1,4-linked beta-D-galactooligosaccharides -> UDP + ? (fluorogenic synthetic acceptor substrates, enzyme transfers up to 8 galactose residues to the nonreducing ends of forming beta-1,4-linkages); UDP-galactose + 2-aminobenzaminated 1,4-linked beta-D-galactopentaose -> UDP + 2-aminobenzaminated 1,4-linked beta-D-galactohexaose (fluorogenic synthetic acceptor substrate, elongation at the reducing end); UDP-galactose + 2-aminobenzaminated 1,4-linked beta-D-galactotetraose -> UDP + 2-aminobenzaminated 1,4-linked beta-D-galactopentaose (fluorogenic synthetic acceptor substrate, elongation at the reducing end)
Metals and ions: Ca2+ (slight activation); Co2+ (activates, not as effective as Mn2+); Mg2+ (activates, not as effective as Mn2+); Mn2+ (required for maximal activity at 25 mM)
Activators (+): Triton X-100 (required for maximal activity at 0.75% w/v)
Inhibitors (-): Cu2+; Zn2+
KM: 0.02 mM for 2-aminobenzaminated 1,4-linked beta-D-galactoheptaose (pH 6.5, 25°C); 0.032 mM for UDP-galactose (pH 6.5, 25°C)
Localisation: membrane; microsome
Source tissue: hypocotyl
pH optimum: 6.5
Temperature optimum: 20 °C
Names used: beta1,4-galactosyltransferase; beta4Gal-T

Menzies, K.K.; Nicholas, K.R. The expression of beta-1,3 galactosyltransferase and beta-1,4 galactosyltransferase enzymatic activities in the mammary gland of the tammar wallaby (Macropus eugenii) during early lactation (2007), Biochim. Biophys. Acta, 1770, 115-120.
Organisms: Notamacropus eugenii
Protein: tammar wallaby
Natural substrates and products: the enzyme is involved in regulation of carbohydrate composition of milk during lactation, endocrine enzyme regulation, overview; UDP-galactose + N-acetylglucosamine -> UDP + N-acetyllactosamine
Metals and ions: Mn2+
Activators (+): the enzyme regulation/stimulation is a complex system involving the hormones insulin, prolactine, hydrocortisone, triiodothyronine, and 17beta-estradiol, andalso the extracellular matrix and the sucking stimulus
Source tissue: mammary gland (specific enzyme expression and regulation during the lactation cycle, overview)
pH optimum: 7.4 (assay at)
Temperature optimum: 37 °C (assay at)

Boeggeman, E.; Ramakrishnan, B.; Kilgore, C.; Khidekel, N.; Hsieh-Wilson, L.C.; Simpson, J.T.; Qasba, P.K. Direct identification of nonreducing GlcNAc residues on N-glycans of glycoproteins using a novel chemoenzymatic method (2007), Bioconjug. Chem., 18, 806-814.
Organisms: Homo sapiens
Natural substrates and products: UDP-galactose + N-acetylglucosamine -> UDP + N-acetyllactosamine
Substrates and products: substrate specificity of wild-type and mutant Y289L enzymes, overview
Metals and ions: Mn2+
KM: kinetics, mutant enzyme, overview
Variants: Y289L/C342T (site-directed mutagenesis, the mutant is able to transfer GalNAc from the sugar donor UDP-GalNAc to the acceptor, GlcNAc, with efficiency as good as that of galactose from UDP-Gal, in contrast to the wild-type enzyme, mutant substrate specificity with different donor substrate and oligosaccharides as acceptor substrates, mass spectrometry product analysis, overview, the C342T mutation does not alter enzyme activity, but increases the enzyme stability at room temperature)
pH optimum: 8 (assay at)
Temperature optimum: 30 °C (assay at)
Names used: beta4Gal-T1

Chen, W.S.; Chang, H.Y.; Li, C.P.; Liu, J.M.; Huang, T.S. Tumor beta-1,4-galactosyltransferase IV overexpression is closely associated with colorectal cancer metastasis and poor prognosis (2005), Clin. Cancer Res., 11, 8615-8622.
Organisms: Homo sapiens
Natural substrates and products: tumor beta-1,4-galactosyltransferase IV overexpression is closely associated with colorectal cancer metastasis and poor prognosis, relationships between tumor beta-1,4-GT-IV overexpression and clinicopathologic characteristics, overview; UDP-galactose + N-acetylglucosamine -> UDP + N-acetyllactosamine
Substrates and products: beta-1,4-GTs are a family of glycosyltransferases responsible for biosynthesizing N-acetyllactosamine by the transfer of a galactose from UDP-galactose to the terminal N-acetylgluosamine of acceptor sugars in glycoproteins or glycolipids with a beta-1,4-linkage
Source tissue: colon; colonic cancer cell (of patients with colorectal cancer 48% have down-regulated expression of beta-1,4-GT-IV in the tumor tissue, while 28% of patients exhibit elevated beta-1,4-GT-IV levels, the patient group with tumor beta-1,4-GT-IV overexpression strongly predicts for tumor metastasis, overview)
Names used: beta-1,4-galactosyltransferase IV; beta-1,4-GT-IV; cf. EC 2.4.1.38

Brockhausen, I.; Benn, M.; Bhat, S.; Marone, S.; Riley, J.G.; Montoya-Peleaz, P.; Vlahakis, J.Z.; Paulsen, H.; Schutzbach, J.S.; Szarek, W.A. UDP-Gal: GlcNAc-R beta1,4-galactosyltransferase - a target enzyme for drug design. Acceptor specificity and inhibition of the enzyme (2006), Glycoconj. J., 23, 525-541.
Organisms: Bos taurus
Natural substrates and products: UDP-galactose + N-acetylglucosamine -> UDP + N-acetyllactosamine
Substrates and products: the enzyme catalyzes the transfer of Gal from UDP-Gal to GlcNAc-terminating acceptors with inversion of configuration of the glycosidic linkage, in presence of beta-lactalbumin, the enzyme changes its specificity to become lactose synthase, EC 2.4.1.22, and transfers Gal to glucose to synthesize lactose, substrate specificity, e.g. with GlcNAc-terminating O-glycopeptides, no activity with N-trimethylacetyl-GlcN, N,N-dimethyl-GlcN, N-isopropyl-GlcN, and N-(4-MeOBn)GlcN, overview; UDP-galactose + 3-deoxy-3-fluoro-GlcNAcbeta-Bn -> UDP + Galbeta(1-4)3-deoxy-3-fluoro-GlcNAcbeta-Bn; UDP-galactose + 6-deoxy-GlcNAcbeta-Bn -> UDP + Galbeta(1-4)6-deoxy-GlcNAcbeta-Bn (low activity); UDP-galactose + 6-thio-GlcNAcbeta-Bn -> UDP + Galbeta(1-4)6-thio-GlcNAcbeta-Bn (low activity); UDP-galactose + GlcNAcbeta-Bn -> UDP + Galbeta(1-4)GlcNAcbeta-Bn; UDP-galactose + N-4-toluenesulfonyl-GlcN -> UDP + Galbeta(1-4)N-4-toluenesulfonyl-GlcN; UDP-galactose + N-butyryl-GlcNbeta-Bn -> UDP + Galbeta(1-4)N-butyryl-GlcNbeta-Bn; UDP-galactose + N-methanesulfonyl-GlcN -> UDP + Galbeta(1-4)N-methanesulfonyl-GlcN; UDP-galactose + N-trifluoroacetyl-GlcN -> UDP + Galbeta(1-4)N-trifluoroacetyl-GlcN; UDP-galactose + T(GlcNAcbeta3GalNAcbeta)TTVTPTPTG -> ?; UDP-galactose + T(GlcNAcbeta6GalNAcbeta)TTVTPTPTG -> ?; UDP-galactose + T(GlcNAcbeta6[GlcNAcbeta3]GalNAcbeta)TTVTPTPTG -> ?; UDP-galactose + TT(GlcNAcbeta3GalNAcbeta)TVTPTPTG -> ?; UDP-galactose + TT(GlcNAcbeta6GalNAcbeta)TVTPTPTG -> ?; UDP-galactose + TT(GlcNAcbeta6[GlcNAcbeta3]GalNAcbeta)TVTPTPTG -> ?; UDP-galactose + TTTV (GlcNAcbeta3GalNAcbeta)TPTPTG -> ?; UDP-galactose + TTTV(GlcNAcbeta6GalNAcbeta)TPTPTG -> ?; UDP-galactose + TTTV(GlcNAcbeta6[GlcNAcbeta3]GalNAcbeta)TPTPTG -> ?; UDP-galactose + TTTVTP(GlcNAcbeta3GalNAcbeta)TPTG -> ?; UDP-galactose + TTTVTP(GlcNAcbeta6GalNAcbeta)TPTG -> ?; UDP-galactose + TTTVTPTP(GlcNAcbeta3GalNAcbeta)TG -> ?; UDP-galactose + TTTVTPTP(GlcNAcbeta6[GlcNAcbeta3]GalNAcbeta)TG -> ?
Metals and ions: Mn2+
Inhibitors (-): 1,6-dithio-N-butyryl-GlcNbeta-(2-naphthyl) (45% inhibition at 1.0 mM); 1-thio-N-butyryl-GlcNbeta-(2-naphthyl) (uncompetitive, complete inhibition at 1.0 mM, 85% inhibition at 0.2 mM); 1-thioGlcNAcbeta-(2-naphthyl) (91% inhibition at 1.0 mM); 6-thio-N-butyryl-GlcNbeta-(2-naphthyl) (19% inhibition at 1.0 mM); GlcNAcbeta-(2-naphthyl) (92% inhibition at 1.0 mM); inhibitor synthesis and potency, overview; N-butyryl-GlcNbeta-(2-naphthyl) (87% inhibition at 1.0 mM)
Ki: inhibition kinetics; 0.01 mM for 1-thio-N-butyryl-GlcNbeta-(2-naphthyl) (pH 7.0)
KM: kinetics
pH optimum: 7 (assay at)
Names used: beta1,4-Gal-transferase T1; beta4GalT; cf. EC 2.4.1.38, the enzyme belongs to the CAZY family 7 of inverting glycosyltransferases

Ramakrishnan, B.; Qasba, P.K. Role of a single amino acid in the evolution of glycans of invertebrates and vertebrates (2007), J. Mol. Biol., 365, 570-576.
Organisms: Drosophila melanogaster
Natural substrates and products: the preexisting alpha-lactalbumin-binding site iss utilized during mammalian evolution to synthesize lactose in the mammary gland during lactation; UDP-galactose + N-acetylglucosamine -> UDP + N-acetyllactosamine
Substrates and products: UDP-galactose + N-acetylglucosamine -> UDP + N-acetyllactosamine (wild-type enzyme, residue I285 alone is responsible for determination of enzyme substrate specificity, overview, active site structure, overview)
Metals and ions: Mn2+ (required)
Inhibitors (-): alpha-lactalbumin (inhibits the GalNAc transferase activity of the enzyme)
Variants: I285Y (site-directed mutagenesis, the mutation converts the betaGALNAcT1 enzyme into an efficient beta4Gal-T1, the N-acetylgalactosaminyltransferase activity is reduced by nearly 1000fold, while the galactosyltransferase activity is enhanced by 80fold)
Names used: beta1,4-galactosyltransferase-1; betaGALT1; GalT1; cf. EC 2.4.1.38

Pisvejcova, A.; Rossi, C.; Husakova, L.; Kren, V.; Riva, S.; Monti, D. beta-1,4-Galactosyltransferase-catalyzed glycosylation of sugar derivatives: Modulation of the enzyme activity by alpha-lactalbumin, immobilization and solvent tolerance (2006), J. Mol. Catal. B, 39, 98-104.
Organisms: Bos taurus
Natural substrates and products: UDP-galactose + N-acetylglucosamine -> UDP + N-acetyllactosamine
Substrates and products: substrate specificity in presence or absence of alpha-lactalbumin, overview, the 'specifier' protein alpha-lactalbumin, which interacts with beta-1,4-GalT forming the lactose synthase complex, EC 2.4.1.22, is not necessary when the acceptors are different glucopyranosides, EC 2.4.1.38, and, in some cases, it can even have an inhibitory effect, e.g. in reaction with the complex glucosides ginsenoside Rg1 and colchicoside, overview; UDP-galactose + colchicoside -> ?; UDP-galactose + D-glucose -> UDP + lactose (reaction of EC 2.4.1.22); UDP-galactose + ginsenoside Rg1 -> ?; UDP-galactose + N-acetyl-D-glucosamine -> UDP + N-acetyllactosamine (in presence of alpha-lactalbumin, the enzyme catalyzes reaction of EC 2.4.1.22); UDP-galactose + N-acetylglucosamine -> UDP + N-acetyllactosamine (partial reaction of EC 2.4.1.22); UDP-glucose + colchicoside -> ?
Metals and ions: Mn2+
Activators (+): alpha-lactalbumin (alters the substrate specificity of EC 2.4.1.38 to EC 2.4.1.90, and leads to complex formation with the enzyme as lactose synthase, EC 2.4.1.22)
Inhibitors (-): acetone (20% v/v, 37% inhibition); acetonitrile (20% v/v, complete inhibition); alpha-lactalbumin; Dimethylsulfoxide (20% v/v, 62% inhibition); ethanol (20% v/v, 42% inhibition); N,N-Dimethylformamide (20% v/v, 84% inhibition); N-methylpyrrolidone (20% v/v, 9% inhibition); tetrahydrofuran (20% v/v, complete inhibition)
Localisation: extracellular
Source tissue: milk
pH optimum: 8.4 (assay at)
Temperature optimum: 30 °C (assay at)
Names used: beta-1,4-galactosyltransferase; beta-1,4-GalT; cf. EC 2.4.1.38 and 2.4.1.22

Li, Z.; Zong, H.; Kong, X.; Zhang, S.; Wang, H.; Sun, Q.; Gu, J. Cell surface beta 1, 4-galactosyltransferase 1 promotes apoptosis by inhibiting epidermal growth factor receptor pathway (2006), Mol. Cell. Biochem., 291, 69-76.
Organisms: Cricetulus griseus
Protein: beta4GalT-1 (Q99PC2)
Natural substrates and products: the enzyme is part of the endoplasmic reticulum and Golgi glycosylation network, glycosyltransferase metabolism, overview; UDP-galactose + N-acetylglucosamine -> UDP + N-acetyllactosamine
Inhibitors (-): ammonium (enzyme activity is decreased in ammonium treated cell culture); in vivo galactosylation and sialylation inhibition is mainly due to decreased gene expression of galactosyltransferase, sialyltransferase, and CMP-sialic acid transporter and not due to sialidase
Localisation: endoplasmic reticulum; Golgi apparatus
Source tissue: CHO cell
Names used: beta(1,4)-galactosyltransferase; beta(1,4)-GT

Rhee, S.W.; Starr, T.; Forsten-Williams, K.; Storrie, B. The steady-state distribution of glycosyltransferases between the Golgi apparatus and the endoplasmic reticulum is approximately 90:10 (2005), Traffic, 6, 978-990.
Organisms: Homo sapiens
Protein: constitutive genes expressing two enzyme forms
Natural substrates and products: UDP-galactose + N-acetylglucosamine -> UDP + N-acetyllactosamine
Localisation: endoplasmic reticulum; Golgi apparatus (cisternal space of the Golgi apparatus being distributed from cis to trans); subcellular distribution, Golgi-to-endoplasmic reticulum exchange kinetics, approximately 90:10 Golgi-to-ER distribution, two-compartment model for Golgi glycosyltransferase cycling, overview
Source tissue: HeLa cell
Cloning: expression as GFP-tagged enzyme in HeLa cells
Names used: beta1,4-galactosyltransferase; GALT

Bhaumik, S.K.; Singh, M.; Basu, R.; Bhaumik, S.; Roychoudhury, K.; Naskar, K.; Roy, S.; De, T. Virulence attenuation of a UDP-galactose/N-acetylglucosamine beta1,4 galactosyltransferase expressing Leishmania donovani promastigote (2008), Glycoconj. J., 25, 459-472.
Organisms: Leishmania donovani
Protein: A9XBL4 (fragment, from strain AG83; strains UR6 and AG83)
Localisation: endoplasmic reticulum; Golgi apparatus
Source tissue: promastigote
Cloning: quantitative enzyme expression analysis in strains UR6 and AG83, overview
Names used: UDP-galactose/N-acetylglucosamine beta1,4 galactosyltransferase

Zhou, J.; Wei, Y.; Liu, D.; Ge, X.; Zhou, F.; Yun, X.; Jiang, J.; Gu, J. Identification of beta 1,4GalT II as a target gene of p53-mediated HeLa cell apoptosis (2008), J. Biochem., 143, 547-554.
Organisms: Homo sapiens
Protein: B4GALT2 (O60909)
Natural substrates and products: beta1,4-galactosyltransferase II is one of the enzymes transferring galactose to the terminal N-acetylglucosamine of complex-type N-glycans. Beta1,4GalT II might serve as a target gene of p53 transcription factor during adriamycin-induced HeLa cell apoptosis, mechanisms of its expression regulation, overview
Source tissue: HeLa cell
Variants: decreasing the expression of beta1,4GalT II using RNA interference inhibits p53-mediated HeLa cell apoptosis induced by adriamycin
Cloning: DNA and amino acid sequence determination and analysis, promoter activity analysis
Names used: beta 1,4GalT II; beta1,4-galactosyltransferase II; beta1,4GalT II

Braundmeier, A.G.; Breed, W.G.; Miller, D.J. Spermatozoa from a marsupial, the brushtail possum, contain beta1,4-galactosyltransferase (2008), Reprod. Fertil. Dev., 20, 402-407.
Organisms: Trichosurus vulpecula
Protein: marsupial, the brushtail possum
Natural substrates and products: the enzyme is one of the key molecules on the sperm surface, and is likely to be involved in binding to the egg coat, the zona pelludica, to mediate sperm-egg interaction
Source tissue: epididymis; spermatozoon (from caput and cauda epididymis, quantification of enzyme protein on the sperm surface, overview)
Subunits: x * 66000, SDS-PAGE
Molecular weight: 66000 Da (x * 66000, SDS-PAGE)
Names used: beta1,4-galactosyltransferase-I; GalTase-I

Bosco, M.; Le Gall, S.; Rihouey, C.; Couve-Bonnaire, S.; Bardor, M.; Lerouge, P.; Pannecoucke, X. 6-Azido D-galactose transfer to N-acetyl-D-glucosamine derivative using commercially available beta-1,4-galactosyltransferase (2008), Tetrahedron Lett., 49, 2294-2297.
Organisms: Bos taurus
Substrates and products: substrate specificity, coupling of 6-azido-6-deoxy D-galactose to a GlcNAc-terminated substrate, method development for usage of the enzyme reaction for tagging glycoproteins carrying terminal GlcNAc, overview
Source tissue: commercial preparation
Application: synthesis (development of a method to tag glycoproteins carrying terminal GlcNAc using the enzyme, overview)
Names used: beta-1,4-galactosyltransferase; GALT

Bhaumik, S.K.; Singh, M.K.; Karmakar, S.; De, T. UDP-Gal: N-acetylglucosamine beta 1-4 galactosyltransferase expressing live attenuated parasites as vaccine for visceral leishmaniasis (2009), Glycoconj. J., 26, 663-673.
Organisms: Leishmania donovani, Leishmania donovani AG83 / MHOM/IN/83/AG83
Protein: A9XBL4 [Leishmania donovani, Leishmania donovani AG83 / MHOM/IN/83/AG83]
Substrates and products: UDP-galactose + N-acetylglucosamine -> UDP + N-acetyllactosamine [Leishmania donovani, Leishmania donovani AG83 / MHOM/IN/83/AG83]
Application: medicine (an UDP-galactose: N-acetylglucosamine beta 1-4 galactosyltransferase expressing attenuated Leishmania donovani clonal population is able to confer protection against the experimental challenge with the virulent Leishmania donovani AG83 parasite) [Leishmania donovani]
Names used: UDP-galactose: N-acetylglucosamine beta 1-4 galactosyltransferase [Leishmania donovani]

Choi, H.J.; Chung, T.W.; Kim, C.H.; Jeong, H.S.; Joo, M.; Youn, B.; Ha, K.T. Estrogen induced beta-1,4-galactosyltransferase 1 expression regulates proliferation of human breast cancer MCF-7 cells (2012), Biochem. Biophys. Res. Commun., 426, 620-625.
Organisms: Homo sapiens
Function: malfunction (knock-down of the B4GALT1 gene and the inhibition of membrane B4GALT1 function results in the significant inhibition of estrogen-induced proliferation of MCF-7 cells); physiological function (B4GALT1 plays a crucial role in the proliferation of MCF-7 cells through its activity as a membrane receptor)
Expression: up-regulated (estrogen induces B4GALT1 expression)
Localisation: intracellular (estrogen-induced expression of B4GALT1 is localized in intracellular compartments and in the plasma membrane); plasma membrane (estrogen-induced expression of B4GALT1 is localized in intracellular compartments and in the plasma membrane)
Source tissue: MCF-7 cell
Names used: B4GALT1; beta 1,4-galactosyltransferase 1

Lau, K.; Thon, V.; Yu, H.; Ding, L.; Chen, Y.; Muthana, M.M.; Wong, D.; Huang, R.; Chen, X. Highly efficient chemoenzymatic synthesis of beta1-4-linked galactosides with promiscuous bacterial beta1-4-galactosyltransferases (2010), Chem. Commun. (Camb. ), 46, 6066-6068.
Organisms: Helicobacter pylori, Neisseria meningitidis
Protein: serogroup B strain [Neisseria meningitidis]
Substrates and products: 4-methylumbelliferyl-beta-D-GlcNAc + UDP-galactose -> ? (Hp14GalT specifically recognizes GlcNAc-terminated glycans as acceptors) [Helicobacter pylori]; Hp1-4GalT can not use Glc, alpha-linked GlcNAc, and N-modified GlcNAc as acceptors but it can use 6-O-sulfated GlcNAc such as GlcNAc6S and GlcNAc6SbetaProN3 as suitable acceptor substrates [Helicobacter pylori]; NmLgtB can use Glc, both alpha- and beta-linked GlcNAc, and N-modified but not 6-O-sulfated GlcNAc as acceptors [Neisseria meningitidis]; UDP-alpha-D-galactose + 4-methylumbelliferyl beta-D-glucopyranoside -> UDP + 4-methylumbelliferyl 4-O-beta-D-galactopyranosyl-beta-D-glucopyranoside [Neisseria meningitidis]; UDP-galactose + 4-methylumbelliferyl N-acetyl-beta-D-glucosamine -> UDP + 4-methylumbelliferyl 4-O-beta-D-galactopyranosyl-N-acetyl-beta-D-glucosaminopyranoside (NmLgtB can use both GlcNAc- and Glc-terminated glycans as acceptor substrates) [Neisseria meningitidis]
pH optimum: 7.5 (assay at) [Neisseria meningitidis, Helicobacter pylori]
Temperature optimum: 37 °C (assay at) [Neisseria meningitidis, Helicobacter pylori]
Storage: -20°C, 10% glycerol, up to 14 months, no loss of activity [Neisseria meningitidis, Helicobacter pylori]
Cloning: cloned into pMAL-c4X vector and expressed in Escherichia coli Origami B (DE3) cells as an N-maltose binding protein (MBP)-tagged and C-His6-tagged fusion protein [Helicobacter pylori]; NmLgtB is cloned into pET15b vector and expressed in Escherichia coli BL21 (DE3) cells as N-terminal His6-tagged fusion protein. Under common expression conditions only a low amount of soluble active enzyme is obtained. The expression level is improved 15fold to 12.5 mg/L culture under osmotic stress condition using LB medium supplemented with 0.2% glucose and a higher concentration of NaCl [Neisseria meningitidis]
Names used: beta1-4-galactosyltransferase [Neisseria meningitidis, Helicobacter pylori]; beta1-4GalT [Neisseria meningitidis, Helicobacter pylori]; Hp1-4GalT [Helicobacter pylori]; NmLgtB [Neisseria meningitidis]

Ramakrishnan, B.; Qasba, P.K. Crystal structure of the catalytic domain of Drosophila beta1,4-Galactosyltransferase-7 (2010), J. Biol. Chem., 285, 15619-15626.
Organisms: Drosophila melanogaster
Variants: DELTA1-70 (crystallization of a refolded Drosophila Cd7 protein coding the catalytic domain (Cd7) sequence (residues 71-322) is not successful); DELTA1-70/DELTA312-322 (a DNA fragment bearing the Cd7 catalytic domain and C-terminal 11-amino acid deletion (Cd7DELTAC) sequence (residues 71-311) shows no difference in catalytic activity or folding but crystalization is not possible); a construct bearing the N-terminal peptides from bovine Cd1 (residues 143175 (P1)) fused with peptide with the Cd7DELTAC protein (last 11 amino acids deleted) shows no impact on the catalytic activity nor the folding efficiency. This construct is used for successful crystallization
Crystal structure: crystal structure of the catalytic domain of beta4Gal-T7 from Drosophila melanogaster in the presence of manganese and UDP at 1.81 A resolution is shown. In the crystal structure, a new manganese ion-binding motif is observed. Superposition of the crystal structures of beta4Gal-T7 and beta4Gal-T1 shows that the catalytic pocket and the substrate-binding sites in these proteins are similar
Cloning: DNA fragments coding the catalytic domain (Cd7) sequence (residues 71-322) and the C-terminal 11-amino acid deletion (Cd7DELTAC) sequence (residues 71-311) are cloned into a pET23a vector and expressed in Escherichia coli
Names used: beta1,4-galactosyltransferase-7; beta4Gal-T7

Chang, H.H.; Chen, C.H.; Chou, C.H.; Liao, Y.F.; Huang, M.J.; Chen, Y.H.; Wang, W.J.; Huang, J.; Hung, J.S.; Ho, W.L.; Jeng, Y.M.; Che, M.I.; Lee, H.; Lu, M.Y.; Yang, Y.L.; Jou, S.T.; Lin, D.T.; Lin, K.H.; Hsu, W.M.; Huang, M.C. beta-1,4-Galactosyltransferase III enhances invasive phenotypes via beta1-integrin and predicts poor prognosis in neuroblastoma (2013), Clin. Cancer Res., 19, 1705-1716.
Organisms: Homo sapiens
Protein: B4GALT1 (P15291)
Natural substrates and products: UDP-alpha-D-galactose + N-acetyl-D-glucosamine -> UDP + N-acetyllactosamine
Function: physiological function (enzyme overexpression increases migration, invasion, and tumor growth of neuroblastoma cells, increases lactosamine glycans on beta1-integrin, increases expression of mature beta1-integrin via delayed degradation, and enhances phosphorylation of focal adhesion kinase)
Source tissue: neuroblastoma cell; SH-SY5Y cell; SK-N-DZ cell
Application: medicine (enzyme expression is an independent prognostic factor for poor survival of neuroblastoma patients)
Names used: B4GALT3; beta-1,4-galactosyltransferase III